Reaction: acetyl-CoA (MNXM1104266) + Alcohol (MNXM730842) = CoA (MNXM727276) + Acetic ester (MNXM729088)
Not balanced or not checked.
Compounds:
- acetyl-CoA (MNXM1104266; chebi:57288), C23H34N7O17P3S, charge -4, SMILES CC(=O)SCCNC(=O)CCNC(=O)[C@H](O)C(C)(C)COP(=O)([O-])OP(=O)([O-])OC[C@H]1O[C@@H](N2C=NC3=C2N=CN=C3N)[C@H](O)[C@@H]1OP(=O)([O-])[O-]
- Alcohol (MNXM730842; keggC:C00069), H4O*, charge 0, SMILES [H]O[*]([H])([H])[H]
- CoA (MNXM727276; chebi:57287), C21H32N7O16P3S, charge -4, SMILES CC(C)(COP(=O)([O-])OP(=O)([O-])OC[C@H]1O[C@@H](N2C=NC3=C2N=CN=C3N)[C@H](O)[C@@H]1OP(=O)([O-])[O-])[C@@H](O)C(=O)NCCC(=O)NCCS
- Acetic ester (MNXM729088; keggC:C01883), C2H3O2*, charge 0, SMILES [*]OC(C)=O

The same reaction in each source database:
- KEGG: Acetyl-CoA + Alcohol <=> CoA + Acetic ester

Names: acetyl-CoA:alcohol O-acetyltransferase; alcohol O-acetyltransferase
EC numbers: 2.3.1.84 (alcohol O-acetyltransferase)
Source identifiers: KEGG R00627
MetaNetX MNXR147004
